Organism: Pseudomonas aeruginosa PAO1
Location: Cytoplasmic
General function: metabolic process
Specific function: catalytic activity

Protein: hypothetical protein (PA3066)